Pathway figure: CDC maturation upon virus infection
Paper: Toll-Like Receptor-Independent Triggering of Dendritic Cell Maturation by Viruses. Carolina B. López, et al. J Virol. 2006 Apr;80(7):3128-3134. PMC1440398, F2
Text mining of the figure suggests these Homo sapiens genes: FADD, MAVS, IRF3

Caption: Model for cDC maturation upon virus infection. Virus infection triggers induction of both type I IFN and DC maturation through the activation of transcription factors, such as IRF3 and NF-κB. DC maturation is characterized by the up-regulation of major histocompatibility complex and costimulatory molecules and by the secretion of proinflammatory cytokines, such as IL-12. Complete maturation of cDCs in response to virus does not rely on secreted type I IFN or TLR signaling. Nevertheless, the concomitant activation of the type I IFN induction pathway and DC maturation pathway suggests that dsRNA-binding molecules known to be involved in type I IFN induction, such as RIG-I or mda-5, may also lead to DC maturation, while the dsRNA-binding protein PKR has been shown to be unnecessary for complete DC maturation in response to live viruses. Signaling pathways shown in gray are dispensable for complete DC maturation.
